5-hydroxymethylcytosine
Gobiocypris rarus, Comparative Toxicogenomics Database, MeSH C011865

Effects on cell and tissue processes:
- [bisphenol A results in decreased positive regulation of DNA demethylation] which results in decreased abundance of 5-hydroxymethylcytosine, in Testis (PMID 28030787)
